Compound: Sapienic acid
KEGG compound C21942
Also called: (6Z)-Hexadecenoic acid; 6Z-Hexadecenoic acid; (Z)-Hexadec-6-enoic acid

Properties:
  Formula: C16H30O2
  Exact mass: 254.2246
  Mol weight: 254.41

Classification:
  Lipids > FA  Fatty acyls > FA01 Fatty Acids and Conjugates > FA0103 Unsaturated fatty acids > Monounsaturated fatty acids

Cross-references:
  CAS: 17004-51-2
  PubChem: 376218975
  LIPIDMAPS: LMFA01030267
  PDB-CCD: 8Z9[PDBj]
